# GNPAT
Organism: Homo sapiens

Complexes listed under this subunit:
- AGPS-GNPAT complex: AGPS, GNPAT [CORUM, Compleat; PMID 10215861]